XTBD1 (CDKN2A interacting protein N-terminal like)
Signalling relations curated in SPIKE. Organism: Homo sapiens.

- Upstream: MYC activates (+) XTBD1 by transcription regulation. MYC putative target genes [Zeller 2006, PMID 17093053]